A compound

Properties
* Formula: C14H24N2O7. 2HCl
* Exact mass: 404.1117
* Mol weight: 405.27

The compound described above: Spectinomycin dihydrochloride
KEGG compound C11619

Cross-references
* CAS: 21736-83-4
* PubChem: 13784
* ChEBI: 9216
* NIKKAJI: J231.423A
